Pathway figure: Autophagic pathway and its balance
Paper: Regulation of autophagy‐mediated pathways by diet, physical activity, and sleep in Alzheimer's disease. Ajish Ariyath, et al. Alzheimers Dement. 2026 Feb;22(2). PMC12928064, F1
Possible Homo sapiens genes, matched automatically to the figure's text: ATG13, LAT, ATG12, ATG7, ATG101, ATG5, ATG3
Possible Mus musculus genes, matched automatically to the figure's text: Atg13, Lat, Atg12, Atg7, Atg101, Atg5, Atg3

Caption: Autophagic pathway and its balance. (A) Pro‐autophagic signaling activates the ATG machinery, including key regulators like ULK1 and the Beclin‐1 complex. This activation initiates the four sequential stages of autophagy initiation, nucleation and elongation, maturation, lysosome fusion, and degradation. (B) Autophagic pathway and its balance. Proper lifestyle, nutrient availability, balanced hormonal regulation, and protein homeostasis lead to a balanced autophagy, crucial for neuronal cell survival and healthy aging. An unbalanced lifestyle coupled with other genetic factor leads to excessive/defective autophagy, resulting in aggregate buildup, increased neuronal cell death, and disease. ATG, autophagy regulated genes; ULK1, Unc‐51 like autophagy activating kinase 1
